Spongothymidine
KEGG compound C16744

[Properties]
- Formula: C10H14N2O6
- Exact mass: 258.0852
- Mol weight: 258.23

[Classification]
- Glycosides > N-glycosides

[Cross-references]
- CAS: 605-23-2
- PubChem: 96023268
- NIKKAJI: J20.575C
